Automatic matches of the figure's words to Homo sapiens gene names (unchecked): TLR9, PLAC8, PRDM16, PLSCR1, UCP1

Caption: The Molecular Mechanism of Loss of Function of TLR9 Might Play a Major Role for NPC Susceptibility in Specific Ethnic Groups of NE IndiaSome populations, called “mongoloids,” show a significantly higher incidence for NPC. Their similar characteristics are related to lipid metabolism via NF-κβ signaling pathway. Biogenesis of BAT in these populations requires an evolutionarily conserved protein Plac8, the transcription factor C/EBPβ, and the zinc finger protein Prdm16. Plac8 expression and function may be regulated by its interaction with phospholipid scramblase 1 (PLSCR1), which can regulate TLR9-mediated type I IFN production. Another gene called the uncoupling protein 1 (UCP1) decreases TLR9 expression in mongoloids during colder climates. NF-κβ signaling pathway itself can suppress the promoter of TLR9 and make it nonfunctional. Therefore the genes involved in lipid metabolism and TLR9 regulation, and the NF-κβ-mediated signals, all might contribute to NPC susceptibility. In the present study, we report a set of polymorphisms in the 3′ end of exon 2 of TLR9 gene, i.e., amino acid modifications in the N-terminal region of the TLR9 protein. Polymorphisms in this region might affect the structure-function relationship of TLR9 and downstream signaling pathways related to EBV-infected NPC occurrence in NE Indian populations.
Paper: TLR9 Polymorphisms Might Contribute to the Ethnicity Bias for EBV-Infected Nasopharyngeal Carcinoma. Nabanita Roy Chattopadhyay, et al. iScience. 2020 Mar 27;23(3):100937. PMC7068130, F8
Pathway figure: Molecular Mechanism of Loss of Function of TLR9 Might Play a Major Role for NPC Susceptibility in Specific Ethnic Groups of NE IndiaSome populations, called “mongoloids,” show a significantly higher incidence for NPC
